alpha-D-Glc-(1->3)-alpha-D-Glc-(1->3)-alpha-D-Man-(1->2)-alpha-D-Man-(1->2)-alpha-D-Man-(1->3)-[alpha-D-Man-(1->2)-alpha-D-Man-(1->3)-[alpha-D-Man-(1->2)-alpha-D-Man-(1->6)]-alpha-D-Man-(1->6)]-beta-D-Man-(1->4)-beta-D-GlcNAc-(1->4)-alpha-D-GlcNAc-diphosphodolichol (cpd43368) in ModelSEED biochemistry

Formed in:
- Dolichyl beta-D-glucosyl phosphate + alpha-D-Glc-(1->3)-alpha-D-Man-(1->2)-alpha-D-Man-(1->2)-alpha-D-Man-(1->3)-[alpha-D-Man-(1->2)-alpha-D-Man-(1->3)-[alpha-D-Man-(1->2)-alpha-D-Man-(1->6)]-alpha-D-Man-(1->6)]-beta-D-Man-(1->4)-beta-D-GlcNAc-(1->4)-alpha-D-GlcNAc-diphosphodolichol <=> H+ + Dolichyl phosphate + alpha-D-Glc-(1->3)-alpha-D-Glc-(1->3)-alpha-D-Man-(1->2)-alpha-D-Man-(1->2)-alpha-D-Man-(1->3)-[alpha-D-Man-(1->2)-alpha-D-Man-(1->3)-[alpha-D-Man-(1->2)-alpha-D-Man-(1->6)]-alpha-D-Man-(1->6)]-beta-D-Man-(1->4)-beta-D-GlcNAc-(1->4)-alpha-D-GlcNAc-diphosphodolichol (rxn49996)
Consumed in:
- Dolichyl beta-D-glucosyl phosphate + alpha-D-Glc-(1->3)-alpha-D-Glc-(1->3)-alpha-D-Man-(1->2)-alpha-D-Man-(1->2)-alpha-D-Man-(1->3)-[alpha-D-Man-(1->2)-alpha-D-Man-(1->3)-[alpha-D-Man-(1->2)-alpha-D-Man-(1->6)]-alpha-D-Man-(1->6)]-beta-D-Man-(1->4)-beta-D-GlcNAc-(1->4)-alpha-D-GlcNAc-diphosphodolichol <=> H+ + Dolichyl phosphate + alpha-D-Glc-(1->2)-alpha-D-Glc-(1->3)-alpha-D-Glc-(1->3)-alpha-D-Man-(1->2)-alpha-D-Man-(1->2)-alpha-D-Man-(1->3)-[alpha-D-Man-(1->2)-alpha-D-Man-(1->3)-[alpha-D-Man-(1->2)-alpha-D-Man-(1->6)]-alpha-D-Man-(1->6)]-beta-D-Man-(1->4)-beta-D-GlcNAc-(1->4)-alpha-D-GlcNAc-diphosphodolichol (rxn49889)